MNXR148270: alpha-galactosidase

Reaction: alpha-D-galactose (MNXM1364486) + beta-D-Galactosyl-1,4-beta-D-glucosylceramide (MNXM732111) = Trihexosylceramide (MNXM729464) + H2O (WATER)
Not balanced or not checked.
Compounds:
- alpha-D-galactose (MNXM1364486; chebi:28061), C6H12O6, charge 0, SMILES OC[C@H]1O[C@H](O)[C@H](O)[C@@H](O)[C@H]1O
- beta-D-Galactosyl-1,4-beta-D-glucosylceramide (MNXM732111; sabiorkM:5507), C31H56NO13*, charge 0, SMILES [*]C(=O)NC(COC1OC(CO)C(OC2OC(CO)C(O)C(O)C2O)C(O)C1O)C(O)C=CCCCCCCCCCCCCC
- Trihexosylceramide (MNXM729464; sabiorkM:7529), C37H66NO18*, charge 0, SMILES [*]C(=O)NC(COC1OC(CO)C(OC2OC(CO)C(OC3OC(CO)C(O)C(O)C3O)C(O)C2O)C(O)C1O)C(O)C=CCCCCCCCCCCCCC
- H2O (WATER; mnx:WATER), H2O, charge 0, SMILES [H]O[H]
EC numbers: 3.2.1.22 (alpha-galactosidase); 3.2.1.49 (alpha-N-acetylgalactosaminidase)

The same reaction in each source database:
- SABIO-RK 8753: H2O + Trihexosylceramide = alpha-D-Galactose + beta-D-Galactosyl-1,4-beta-D-glucosylceramide
